# 5-hydroxy-2-oxo-4-ureido-2,5-dihydro-1H-imidazole-5-carboxylate carboxy-lyase [(S)-allantoin-forming]
KEGG reaction R06604

## Equation
5-Hydroxy-2-oxo-4-ureido-2,5-dihydro-1H-imidazole-5-carboxylate <=> (S)-Allantoin + CO2

## Compounds
- CO2 (C00011, CO2)
- (S)-Allantoin (C02350, C4H6N4O3)
- 5-Hydroxy-2-oxo-4-ureido-2,5-dihydro-1H-imidazole-5-carboxylate (C12248, C5H6N4O5)

## Substrate-product pairs
- (S)-Allantoin / 5-Hydroxy-2-oxo-4-ureido-2,5-dihydro-1H-imidazole-5-carboxylate (RC01551)

## Pathways
- Purine metabolism (map00230)
- Metabolic pathways (map01100)
- Microbial metabolism in diverse environments (map01120)

## Modules
- Purine degradation, xanthine => urea (M00546)

## Enzymes
- 2-oxo-4-hydroxy-4-carboxy-5-ureidoimidazoline decarboxylase (EC 4.1.1.97)

## Orthologs
- 5-hydroxyisourate hydrolase / 2-oxo-4-hydroxy-4-carboxy-5-ureidoimidazoline decarboxylase (TTHL, K13484): Arabidopsis TTL
- 2-oxo-4-hydroxy-4-carboxy-5-ureidoimidazoline decarboxylase (PRHOXNB, URAD, K13485): human URAD
- urate oxidase / 2-oxo-4-hydroxy-4-carboxy-5-ureidoimidazoline decarboxylase (pucL, K16838)
- 2-oxo-4-hydroxy-4-carboxy-5-ureidoimidazoline decarboxylase (hpxQ, K16840)

## Cross-references
- RHEA: 26304
